Acvr2a
Organism: Mus musculus
Protein name: Activin receptor type-2A

Ligands in cell-cell communication lists:
- Bmp2 (Bone morphogenetic protein 2): listed by Baccin 2020, Cain 2020, CellTalkDB, ConnectomeDB2025, Ding 2016, NicheNet v1, OmniPath ligrecextra, Skelly 2018, Yuzwa 2016; stimulation; Cytokine; secreted ligand; curators' verdict: correct; PMID 24337809, 18326817, 21702718, 9748228, 20959140, 25938661, 17295905, 10880444, 16672363, 17483092, 18070108
- Bmp7 (Bone morphogenetic protein 7): listed by Baccin 2020, Cain 2020, CellTalkDB, ConnectomeDB2025, NicheNet v1, OmniPath ligrecextra, Skelly 2018, Yuzwa 2016; stimulation; Cytokine; secreted ligand; curators' verdict: correct; PMID 7790373, 12667445, 19735544, 9748228, 18070108
- Gdf5 (Growth/differentiation factor 5): listed by Baccin 2020, Cain 2020, CellTalkDB, ConnectomeDB2025, NicheNet v1, OmniPath ligrecextra, Skelly 2018, Yuzwa 2016; inferred from the human pair; stimulation; Cytokine; secreted ligand; curators' verdict: not expressed; PMID 9125848, 8702914
- Gdf9 (Growth/differentiation factor 9): listed by Baccin 2020, Cain 2020, CellTalkDB, LIANA mouse consensus, NicheNet v1, OmniPath ligrecextra, Skelly 2018, Yuzwa 2016; predicted; stimulation; Cytokine; secreted ligand; curators' verdict: not expressed; PMID 12135884
- Inha (Inhibin alpha chain): listed by Baccin 2020, Cain 2020, CellTalkDB, ConnectomeDB2025, NicheNet v1, OmniPath ligrecextra, Skelly 2018, Yuzwa 2016; inferred from the human pair; stimulation; Cytokine; secreted ligand; curators' verdict: not expressed; PMID 12493742
- Inhba (Inhibin beta A chain): listed by Baccin 2020, Cain 2020, CellTalkDB, ConnectomeDB2025, NicheNet v1, OmniPath ligrecextra, Skelly 2018, Yuzwa 2016; inferred from the human pair; stimulation; Cytokine; secreted ligand; curators' verdict: correct; PMID 12466190, 15196700, 35643319, 9032295, 11266516, 9605406, 8389764, 11266510, 1646080, 24018044, 10746731
- Inhbb (Inhibin beta B chain): listed by Baccin 2020, Cain 2020, CellTalkDB, ConnectomeDB2025, NicheNet v1, OmniPath ligrecextra, Skelly 2018, Yuzwa 2016; inferred from the human pair; stimulation; Cytokine; secreted ligand; curators' verdict: not expressed; PMID 12466190, 15196700, 28126904, 35643319, 9872992, 11266516, 33961781
- Inhbc (Inhibin beta C chain): listed by Baccin 2020, Cain 2020, CellTalkDB, ConnectomeDB2025, NicheNet v1, OmniPath ligrecextra, Skelly 2018, Yuzwa 2016; inferred from the human pair; stimulation; Cytokine; secreted ligand; curators' verdict: not expressed; PMID 22710174, 25180271, 12651901
- Bmp15 (Bone morphogenetic protein 15): listed by Baccin 2020, Cain 2020, ConnectomeDB2025, LIANA mouse consensus, NicheNet v1, OmniPath ligrecextra, Skelly 2018; inferred from the human pair; Cytokine; secreted ligand; curators' verdict: not expressed; PMID 12419820, 2419820, 27252362, 26198319
- Bmp4 (Bone morphogenetic protein 4): listed by Baccin 2020, Cain 2020, CellTalkDB, ConnectomeDB2025, NicheNet v1, OmniPath ligrecextra, Skelly 2018; inferred from the human pair; stimulation; Cytokine; secreted ligand; curators' verdict: correct; PMID 17472960, 28126904, 20959140
- Bmp6 (Bone morphogenetic protein 6): listed by Baccin 2020, Cain 2020, ConnectomeDB2025, NicheNet v1, OmniPath ligrecextra, Skelly 2018, Yuzwa 2016; inferred from the human pair; stimulation; Cytokine; secreted ligand; curators' verdict: not expressed; PMID 10504300
- Gdf11 (Growth/differentiation factor 11): listed by Baccin 2020, Cain 2020, CellTalkDB, ConnectomeDB2025, NicheNet v1, OmniPath ligrecextra, Skelly 2018; stimulation; Cytokine; secreted ligand; curators' verdict: not expressed; PMID 12414726, 35643319
- Gdf7 (Growth/differentiation factor 7): listed by Baccin 2020, Cain 2020, CellTalkDB, ConnectomeDB2025, NicheNet v1, OmniPath ligrecextra, Skelly 2018; inferred from the human pair; stimulation; Cytokine; secreted ligand; curators' verdict: not expressed; PMID 16049014, 21702718
- Nodal (Nodal): listed by Baccin 2020, Cain 2020, CellTalkDB, ConnectomeDB2025, NicheNet v1, OmniPath ligrecextra, Skelly 2018; inferred from the human pair; stimulation; Cytokine; secreted ligand; curators' verdict: not expressed; PMID 17616715, 11952836
- Bmp10 (Bone morphogenetic protein 10): listed by Baccin 2020, Cain 2020, ConnectomeDB2025, NicheNet v1, OmniPath ligrecextra, Skelly 2018; inferred from the human pair; stimulation; Cytokine; secreted ligand; curators' verdict: not expressed; PMID 16049014, 22718755, 35643319
- Bmp3 (Bone morphogenetic protein 3): listed by Baccin 2020, Cain 2020, CellTalkDB, ConnectomeDB2025, NicheNet v1, Skelly 2018; inferred from the human pair; Cytokine; secreted ligand; curators' verdict: correct; PMID 17924656, 20959140
- Gdf2 (Growth/differentiation factor 2): listed by Baccin 2020, Cain 2020, ConnectomeDB2025, NicheNet v1, OmniPath ligrecextra, Skelly 2018; inferred from the human pair; predicted; stimulation; Cytokine; secreted ligand; curators' verdict: not expressed; PMID 17311849, 22718755, 19996292, 22622516
- Inhbe (Inhibin beta E chain): listed by Cain 2020, CellTalkDB, ConnectomeDB2025, NicheNet v1, OmniPath ligrecextra, Skelly 2018; stimulation; PMID 22710174, 9748228
- Lefty1 (Left-right determination factor 1): listed by CellTalkDB, ConnectomeDB2025, LIANA mouse consensus, NicheNet v1, OmniPath ligrecextra; predicted; PMID 11952836, 32196115
- Lefty2 (Left-right determination factor 2): listed by CellTalkDB, ConnectomeDB2025, LIANA mouse consensus, NicheNet v1, OmniPath ligrecextra; predicted; PMID 11952836, 32196115
- Bmp5 (Bone morphogenetic protein 5): listed by Cain 2020, NicheNet v1, OmniPath ligrecextra, Skelly 2018; stimulation
- Cripto (Teratocarcinoma-derived growth factor): listed by Cain 2020, ConnectomeDB2025, OmniPath ligrecextra, Skelly 2018; inhibition; PMID 12682303
- Tdgf1: listed by Baccin 2020, CellTalkDB, LIANA mouse consensus, NicheNet v1; GrowthFactor; secreted ligand; curators' verdict: not expressed; PMID 12682303
- Gdf1 (Embryonic growth/differentiation factor 1): listed by ConnectomeDB2025, NicheNet v1, OmniPath ligrecextra; predicted; stimulation; PMID 17936261, 24798330
- Gdf3 (Growth/differentiation factor 3): listed by CellTalkDB, ConnectomeDB2025, OmniPath ligrecextra; stimulation; PMID 17936261
- Bmp8a (Bone morphogenetic protein 8A): listed by CellTalkDB, OmniPath ligrecextra; stimulation; PMID 28465413
- Bmp8b (Bone morphogenetic protein 8B): listed by Cain 2020, CellTalkDB; PMID 28465413
- Cfc1 (Cryptic protein): listed by LIANA mouse consensus, OmniPath ligrecextra; PMID 32196115
- Gdf10 (Growth/differentiation factor 10): listed by ConnectomeDB2025, OmniPath ligrecextra; inferred from the human pair; stimulation; PMID 22155034
- Gdf6 (Growth/differentiation factor 6): listed by CellTalkDB, ConnectomeDB2025; inferred from the human pair; PMID 23527555, 16049014, 21702718
- Inha+Inhba: listed by CellChatDB v2, LIANA mouse consensus; ACTIVIN signalling; secreted signaling; PMID 15027884
- Mstn (Growth/differentiation factor 8): listed by CellTalkDB, ConnectomeDB2025; inferred from the human pair; PMID 11459935, 25641196
- A0A0G2JEU2: listed by OmniPath ligrecextra; PMID 17924656, 27252362
- Bambi (BMP and activin membrane-bound inhibitor homolog): listed by OmniPath ligrecextra; inhibition